SynGO synapse annotation of Flot2
GO-CAM causal activity model. Organism: Mus musculus.
Rationale: Flotillin-2 regulates in cooperation with Rab11a membrane trafficking processes in spines and participates in LTP-related AMPA receptor (GluA1) surface exposure in mouse hippocampal neurons. 13/4/2017 Pim Fig.4 - shRNA KD of Reggie1 or reggie2 results in reduction of surface AMPAR clusters in a protocol of chemical LTP.. Experimental description: Hippocampal neurons from 1 to 2 d old wt C57BL/6J and reggie-1 k.o. (Flot2-/-) mice. (p 32) Reggie-1 knock-out (k.o.; Flot2 -/-) C57BL/6J mice were generously provided by Tak W. Mak (The Campbell Family Institute for Breast Cancer Research, University Toronto, Canada; Berger et al., 2013). K.o. and wild type (wt) C57BL/6J mice were raised in the animal facility, University of Konstanz. Male and female mice, 1-2 d and 2 months old, were used. 20/3/2017 Pim - The species of overexpression constructs used in this paper are not relevant for species determination since they merely serve as specificity controls for KD/KO conditions.
Gene products: Flot2

Annotated activities:
1. activity of Flot2 [PMID 27993509]
   part of: regulation of postsynaptic membrane neurotransmitter receptor levels (occurs in glutamatergic synapse (part of hippocampal formation)) [PMID 27993509]